Post-Traumatic Myelopathy
Organism: Homo sapiens
Source: DisGeNet, disease

Members (8):
AKT1S1, AQP1, AQP4, CASP3, HIF1A, P2RX7, SOD1, VEGFA